Transcription factor: CBX8 (chromobox 8)
Species: Homo sapiens
Database: TRRUST v2
Content: regulatory links found by sentence-based text mining and checked by hand

Repressed targets (1):
- CDKN1A (cyclin dependent kinase inhibitor 1A): PMID 23474493
